Organism: Homo sapiens
Source: CORUM
Cell line: Sf9 cells
Purification: coimmunoprecipitation
Reference: PMID 25733868

Subunits (3):
- GNAI1 (G protein subunit alpha i1): Guanine nucleotide-binding protein G(i) subunit alpha-1
- GNB2 (G protein subunit beta 2): Guanine nucleotide-binding protein G(I)/G(S)/G(T) subunit beta-2
- GNG4 (G protein subunit gamma 4): Guanine nucleotide-binding protein G(I)/G(S)/G(O) subunit gamma-4

Complex: Heterotrimeric G protein complex (GNAI1, GNB2, GNG4)
Synonyms: GNAI1-GNB2-GNG4 complex; G protein alpha-beta-gamma trimer; G-protein alphai1-beta2-gamma4 complex
Functions: heterotrimeric G-protein complex; signal transduction; regulation of G protein-coupled receptor signaling pathway
